triacetate-lactonase
Rhea reaction RHEA:22260

Enzyme classification: EC 3.1.1.38, triacetate-lactonase
Equation: triacetate lactone + H2O = 3,5-dioxohexanoate + H(+)
Left side:
- triacetate lactone: CHEBI:16458; formula C6H6O3, charge 0; SMILES Cc1cc(O)cc(=O)o1
- H2O [water]: CHEBI:15377; formula H2O, charge 0; SMILES O
Right side:
- 3,5-dioxohexanoate [triacetate(1−)]: CHEBI:57814; formula C6H7O4, charge -1; SMILES CC(=O)CC(=O)CC(=O)[O-]
- H(+) [hydron]: CHEBI:15378; formula H, charge 1; SMILES [H+]
Reaction SMILES (left to right): CC1=CC(O)=CC(=O)O1.[H]O[H]>>CC(=O)CC(=O)CC(=O)[O-].[H+]
Status: approved, chemically balanced.
Gene Ontology function: GO:0050349 triacetate-lactonase activity
Cross-references: MetaCyc RXN-20777; KEGG R03702
Comment: Published in: Kato, S., Ueda, H., Nonomura, S. and Tatsumi, C. [Degradation of dehydroacetic acid by microorganisms. III. Properties of triacetic acid lactone hydrolase.] Nippon Nogei Kagaku Kaishi 42 (1968) 596–600. (in Japanese)
